Reaction: H2O + L-Methionine + Oxidized thioredoxin <-> Reduced thioredoxin + L-Methionine S-oxide (SABIO-RK)
Pathways: Cysteine and methionine metabolism; Metabolic pathways
KEGG Reaction: R02025